EC 2.1.1.352: 3-O-acetyl-4'-O-demethylpapaveroxine 4'-O-methyltransferase (BRENDA)
MetaCyc pathways: noscapine biosynthesis

Li, Y.; Smolke, C. Engineering biosynthesis of the anticancer alkaloid noscapine in yeast (2016), Nat. Commun., 7, 12137 .
Organisms: Papaver somniferum
Protein: SOMT2 (I3PLQ6) (I3PLQ6: 4'-O-desmethyl-3-O-acetylpapaveroxine O-methyltransferase subunit MT2, I3PLQ7: 4'-O-desmethyl-3-O-acetylpapaveroxine O-methyltransferase subunit MT3)
Natural substrates and products: S-adenosyl-L-methionine + 3-O-acetyl-4'-O-demethylpapaveroxine -> S-adenosyl-L-homocysteine + 3-O-acetylpapaveroxine (this activity is part of the noscapine biosynthesis pathway)
Substrates and products: S-adenosyl-L-methionine + 3-O-acetyl-4'-O-demethylpapaveroxine -> S-adenosyl-L-homocysteine + 3-O-acetylpapaveroxine (3-O-acetyl-4'-O-demethylpapaveroxine i.e. 6-[(S)-acetoxy[(5R)-4-hydroxy-6-methyl-5,6,7,8-tetrahydro[1,3]dioxolo[4,5-g]isoquinolin-5-yl]methyl]-2,3-dimethoxybenzaldehyde. 3-O-Acetylpapaveroxine i.e. 6-[(S)-acetoxy[(5R)-4-methoxy-6-methyl-5,6,7,8-tetrahydro[1,3]dioxolo[4,5-g]isoquinolin-5-yl]methyl]-2,3-dimethoxybenzaldehyde)
Function: metabolism (this activity is part of the noscapine biosynthesis pathway)

Park, M.; Chen, X.; Lang, D.; Ng, K.; Facchini, P. Heterodimeric O-methyltransferases involved in the biosynthesis of noscapine in opium poppy (2018), Plant J., 95, 252-267 .
Organisms: Papaver somniferum
Protein: SOMT2 (I3PLQ6) (I3PLQ6: 4'-O-desmethyl-3-O-acetylpapaveroxine O-methyltransferase subunit MT2, I3PLQ7: 4'-O-desmethyl-3-O-acetylpapaveroxine O-methyltransferase subunit MT3)
Natural substrates and products: S-adenosyl-L-methionine + 3-O-acetyl-4'-O-demethylpapaveroxine -> S-adenosyl-L-homocysteine + 3-O-acetylpapaveroxine (this activity is part of the noscapine biosynthesis pathway)
Substrates and products: S-adenosyl-L-methionine + 3-O-acetyl-4'-O-demethylpapaveroxine -> S-adenosyl-L-homocysteine + 3-O-acetylpapaveroxine (3-O-acetyl-4'-O-demethylpapaveroxine i.e. 6-[(S)-acetoxy[(5R)-4-hydroxy-6-methyl-5,6,7,8-tetrahydro[1,3]dioxolo[4,5-g]isoquinolin-5-yl]methyl]-2,3-dimethoxybenzaldehyde. 3-O-Acetylpapaveroxine i.e. 6-[(S)-acetoxy[(5R)-4-methoxy-6-methyl-5,6,7,8-tetrahydro[1,3]dioxolo[4,5-g]isoquinolin-5-yl]methyl]-2,3-dimethoxybenzaldehyde)
Function: metabolism (this activity is part of the noscapine biosynthesis pathway)
Variants: S122Y (profound negative effects on dimerization and activity)
Subunits: heterodimer (complex of the OMT2 gene product and the product of either OMT3 or 6OMT. OMT2 is the catalytic subunit in both complexes. 6OMT shares 81% amino acid sequence identity with OMT3)
Cloning: expression in Escherichia coli